A compound

Properties:
* Formula: C13H16O3(C5H8)n

Reactions:
* this compound + NADH + Oxygen <=> 2-Polyprenyl-3-methyl-5-hydroxy-6-methoxy-1,4-benzoquinone + NAD+ + H2O (R13408, EC 1.14.13.253)
* 5-Methoxy-2-methyl-3-(all-trans-polyprenyl)benzene-1,4-diol <=> this compound + 2 H+ + 2 e- (R13456)

Pathways:
* Ubiquinone and other terpenoid-quinone biosynthesis (map00130)
* Metabolic pathways (map01100)
* Biosynthesis of secondary metabolites (map01110)
* Biosynthesis of cofactors (map01240)

Modules:
* Ubiquinone biosynthesis, eukaryotes, 4-hydroxybenzoate + polyprenyl-PP => ubiquinone (M00128)

The compound described above: 2-Polyprenyl-3-methyl-6-methoxy-1,4-benzoquinone
KEGG compound C17561
Also called: 5-Methoxy-2-methyl-3-(all-trans-polyprenyl)benzoquinone

Comment:
* Generic compound in reaction hierarchy
* n=5-9

Cross-references:
* PubChem: 96023906
